N(alpha),N(alpha)-dimethyl-L-histidine + S-adenosyl-L-methionine = hercynine + S-adenosyl-L-homocysteine + H(+)
Rhea reaction RHEA:11104

Left side:
- N(alpha),N(alpha)-dimethyl-L-histidine [Nα,Nα-dimethyl-L-histidine zwitterion]: CHEBI:57610; formula C8H13N3O2, charge 0; SMILES C[NH+](C)[C@@H](Cc1c[nH]cn1)C(=O)[O-]
- S-adenosyl-L-methionine [S-adenosyl-L-methionine zwitterion]: CHEBI:59789; formula C15H23N6O5S, charge 1; SMILES C[S+](CC[C@H]([NH3+])C(=O)[O-])C[C@H]1O[C@@H](n2cnc3c(N)ncnc32)[C@H](O)[C@@H]1O
Right side:
- hercynine [Nα,Nα,Nα-trimethyl-L-histidine]: CHEBI:15781; formula C9H15N3O2, charge 0; SMILES C[N+](C)(C)[C@@H](Cc1c[nH]cn1)C(=O)[O-]
- S-adenosyl-L-homocysteine [S-adenosyl-L-homocysteine zwitterion]: CHEBI:57856; formula C14H20N6O5S, charge 0; SMILES Nc1ncnc2c1ncn2[C@@H]1O[C@H](CSCC[C@H]([NH3+])C(=O)[O-])[C@@H](O)[C@H]1O
- H(+) [hydron]: CHEBI:15378; formula H, charge 1; SMILES [H+]
Reaction SMILES (left to right): C[NH+](C)[C@@H](CC1=CNC=N1)C(=O)[O-].C[S+](CC[C@H]([NH3+])C(=O)[O-])C[C@H]1O[C@@H](N2C=NC3=C2N=CN=C3N)[C@H](O)[C@@H]1O>>C[N+](C)(C)[C@@H](CC1=CNC=N1)C(=O)[O-].NC1=NC=NC2=C1N=CN2[C@@H]1O[C@H](CSCC[C@H]([NH3+])C(=O)[O-])[C@@H](O)[C@H]1O.[H+]
Status: approved, chemically balanced.
Gene Ontology function: GO:0052706 L-histidine N(alpha)-methyltransferase activity
Cross-references: MetaCyc 2.1.1.44-RXN; KEGG R04436
Comment: RHEA:11104 part of RHEA:38471

Literature: PMID:25404173, PMID:5484456, PMID:20420449
